CDKL5
Type: protein
Organism: Homo sapiens
Identifier: O76039
Protein name: Cyclin-dependent kinase-like 5

Curated causal relations that act on it:
1. CDKL5 (Cyclin-dependent kinase-like 5) up-regulates the activity of CDKL5 by phosphorylation at Thr169 (EGNNANYtEYVATRW), Tyr171 (NNANYTEyVATRWYR).
  Evidence (PMID 16935860; in vitro): Furthermore, we show that CDKL5 can self-associate and mediate the phosphorylation of its own TEY (Thr-Glu-Tyr) motif.
2. MEF2C (Myocyte-specific enhancer factor 2C) increases the expression of CDKL5 by transcriptional regulation (indirect).
  Evidence (PMID 20513142; Homo sapiens): Mutations in MEF2C from the 5q14.3q15 microdeletion syndrome region are a frequent cause of severe mental retardation and diminish MECP2 and CDKL5 expression In these patients we found diminished MECP2 and CDKL5 expression in vivo, and transcriptional reporter assays indicated that MEF2C mutations diminish synergistic transactivation of E-box promoters including that of MECP2 and CDKL5.